MNXR150511: reaction in the MetaNetX namespace

Reaction: 2 H(+) (MNXM1) + oxalate (MNXM291) + 2 NADP(+) (MNXM5) + 3 chloride (MNXM735978) = trichloroacetate (MNXM3108) + O2 (MNXM735438) + 2 NADPH (MNXM738702)
Mass and charge balanced.
Compounds:
- H(+) (MNXM1; mnx:PROTON), H, charge 1, SMILES [H+]
- oxalate (MNXM291; chebi:30623), C2O4, charge -2, SMILES O=C([O-])C(=O)[O-]
- NADP(+) (MNXM5; chebi:58349), C21H25N7O17P3, charge -3, SMILES NC(=O)C1=CC=C[N+]([C@@H]2O[C@H](COP(=O)([O-])OP(=O)([O-])OC[C@H]3O[C@@H](N4C=NC5=C4N=CN=C5N)[C@H](OP(=O)([O-])[O-])[C@@H]3O)[C@@H](O)[C@H]2O)=C1
- chloride (MNXM735978; chebi:17996), Cl, charge -1, SMILES [Cl-]
- trichloroacetate (MNXM3108; chebi:27455), C2Cl3O2, charge -1, SMILES O=C([O-])C(Cl)(Cl)Cl
- O2 (MNXM735438; chebi:15379), O2, charge 0, SMILES O=O
- NADPH (MNXM738702; chebi:57783), C21H26N7O17P3, charge -4, SMILES NC(=O)C1=CN([C@@H]2O[C@H](COP(=O)([O-])OP(=O)([O-])OC[C@H]3O[C@@H](N4C=NC5=C4N=CN=C5N)[C@H](OP(=O)([O-])[O-])[C@@H]3O)[C@@H](O)[C@H]2O)C=CC1

The same reaction in each source database:
- MetaCyc RXN-9150: 2,2,2-trichloroacetate + dioxygen + 2 NADPH => oxalate + 3 chloride + 2 NADP+ + 2 H+
- ModelSEED rxn44874: 2 NADPH + O2 + Trichloroacetate = 2 NADP + 2 H+ + 3 Cl- + Oxalate
